The Dusky-like (Dyl) Family (TC 8.A.226)
========================================

Transporter Classification Database family. Class 8: Accessory Factors Involved in Transport; subclass 8.A: Auxiliary transport proteins. 6 transport systems.

8.A.226.1.1  Dusky-like (Dyl) of 611 aas and 2 TMSs, N- and C-terminal. It is expressed in seminal fluid secreting gland and 12 other tissues. See family description for details (Zhang et al. 2023).
  Example: Dyl of Drosophila melanogaster (fruit fly)
  Protein: dyl (Q9VZE0) - Dusky-like, isoform A - Drosophila melanogaster (Fruit fly) - 3 TMS

8.A.226.1.2  Uncharacterized protein of 409 aas with 2 TMSs, N- and C-terminal.
  Example: UP of Stegodyphus dumicola
  Protein: XP_035216260.1 - uncharacterized protein LOC118189710 - Stegodyphus dumicola - 1 TMS

8.A.226.1.3  Cuticlin-4 of 507 aas and 3 TMSs, one N-terminal, one C-terminal and one at about residiue 110.
  Example: Cuticlin-4 of Caenorhabditis elegans
  Protein: NP_496242.2 - Cuticlin-4 - Caenorhabditis elegans - 4 TMS

8.A.226.1.4  Uncharacterized protein of 709 aas and 3 TMSs, one N-terminal, one C-termial and one centerred at residue 110.
  Example: UP of Trichonephila clavipes
  Protein: GFW24305.1 - uncharacterized protein TNCV_605541 - Trichonephila clavipes - 1 TMS

8.A.226.1.5  Zona pellucida domain-containing protein of 530 aas and 2 TMSs, N- and C-terminal.
  Example: Zp domain protein of Aphelenchoides besseyi
  Protein: KAI6194636.1 - Zona pellucida domain-containing protein - Aphelenchoides besseyi - 2 TMS

8.A.226.1.6  Neyo, isoform A of 530 aas and 2 TMSs, N- and C-terminal.
  Example: Neyo of Drosophila melanogaster
  Protein: NP_651733.1 - neyo, isoform A - Drosophila melanogaster - 1 TMS